Allysine (cpd01046) in ModelSEED biochemistry

formula C6H11NO3, charge 0, mass 145.0; SMILES [NH3+][C@@H](CCCC=O)C(=O)[O-]; InChIKey GFXYTQPNNXGICT-YFKPBYRVSA-N

Synonyms: (2S)-2-ammonio-6-oxohexanoate; (2S)-2-azaniumyl-6-oxohexanoate; (S)-2-amino-6-oxohexanoate; (S)-2-aminoadipate 6-semialdehyde; (S)-2-Amino-6-oxohexanoate; 2-Aminoadipate 6-semialdehyde; 2-aminoadipate 6-semialdehyde; 2-aminoadipate semialdehyde

KEGG C04076; MetaCyc ALLYSINE; ChEBI 58321; BiGG L2aadp6sa

Formed in:
- H2O + NAD + L-Lysine <=> NADH + NH3 + H+ + Allysine (rxn00309, EC 1.4.1.18)
- Pyruvate + L-Lysine <=> L-Alanine + Allysine (rxn00315, EC 2.6.1.71)
- 2-Oxoglutarate + L-Lysine <=> L-Glutamate + Allysine (rxn00317, EC 2.6.1.36)
- H2O + NAD + Saccharopine <=> NADH + L-Glutamate + H+ + Allysine (rxn01662, EC 1.5.1.9)
- H2O + NADP + Saccharopine <=> NADPH + L-Glutamate + H+ + Allysine (rxn01663, EC 1.5.1.10)
- H2O + H+ + delta1-Piperideine-6-L-carboxylate <=> Allysine (rxn01664, EC 1.4.1.18)
- NADPH + H+ + Aminoadip.-S <=> NADP + Allysine + Holo-Lys2 (rxn06675, EC 1.2.1.31)
- H2O + O2 + L-Lysine => NH3 + H2O2 + Allysine (rxn07429, EC 1.4.3.20)
- ATP + NADH + H+ + L-2-Aminoadipate <=> NAD + PPi + AMP + Allysine (rxn09637)
- ATP + NADPH + H+ + L-2-Aminoadipate <=> NADP + PPi + AMP + Allysine (rxn09638, EC 1.2.1.95)
- H2O + O2 + Saccharopine => L-Glutamate + H2O2 + Allysine (rxn16337, EC 1.5.3.18)
- NAD + Saccharopine => NADH + L-Glutamate + Allysine (rxn30568, EC 1.5.1.9-)
- H2O + 5-Phosphonooxy-L-lysine => Phosphate + NH3 + Allysine (rxn40116, EC 4.2.3.134)
- L-Lysine + 8-Amino-7-oxononanoate <=> 7-8-Diaminononanoate + Allysine (rxn40439, EC 2.6.1.105)
- H2O + NADP + L-Lysine <=> NADPH + NH3 + H+ + Allysine (rxn55744)
- H2O + O2 + fructoselysine => H2O2 + H+ + Allysine + (1-deoxy-D-fructos-1-yl)amine (rxn58439)
Consumed in:
- H2O + NAD + Allysine => NADH + 2 H+ + L-2-Aminoadipate (rxn02226, EC 1.2.1.31)
- H2O + NADP + Allysine => NADPH + 2 H+ + L-2-Aminoadipate (rxn02227, EC 1.2.1.31)
- H2O + Allysine + NAD-P-OR-NOP <=> 2 H+ + L-2-Aminoadipate + NADH-P-OR-NOP (rxn17202, EC 1.2.1.31)
- NAD + Allysine => NADH + L-2-Aminoadipate (rxn30608)
- H2O + NAD + Allysine <=> NADH + H+ + alpha-aminoadipate (rxn33800, EC 1.2.1.31)
- NADP + Allysine + ACP <=> NADPH + H+ + 2-Aminoadipyl-LYS2 (rxn44281)
- NADP + Allysine + ACP <=> NADPH + H+ + L-2-aminoadipyl-[LYS2 peptidyl-carrier protein] (rxn52373)
- Allysine + (1-deoxy-D-fructos-1-yl)amine => H2O + (2S,6E)-2-amino-6-{[(3S,4R,5R)-3,4,5,6-tetrahydroxy-2-oxohexyl]imino}hexanoate (rxn59505)